Regulon: NrdR regulon
Species: Thermotogales bacterium TBF 19.5.1
Database: RegPrecise 3
Biological process: Deoxyribonucleotide biosynthesis
Effector: Deoxyribonucleotides
Regulator family: NrdR
Regulator locus tag: Kole_2031
Regulog: NrdR - Thermotogales
Regulator type: Transcription factor
Regulation mode: repressor
Size: 3 genes in 2 operons
Method: comparative genomics reconstruction; positions are relative to the first gene's start codon

Regulated operons:
Operon nrdD-nrdX
  Sites: ATACTATATATAGTAC at -66 (score 4.9); TTACTATTTATAGGGA at -35 (score 3.7)
  nrdD (Kole_0530): Anaerobic ribonucleoside-triphosphate reductase (EC 1.17.4.2)
  nrdX (Kole_0529): Anaerobic ribonucleoside-triphosphate reductase-activating protein
Operon TM0152
  Sites: TTTCTATATGTTGTGA at -154 (score 4.5); CTCCAATACATTGTGT at -126 (score 4.1)
  TM0152 (Kole_0584): Conserved hypothetical protein
